Regulated operon: spo0M
Organism: Bacillus subtilis 168
Source: DBTBS 4.1

Genes
Genes Synonyms Direction Genome position Function COG ID
spo0M ygaI - 953373..954149 COG4326R

Operon evidence: upstream and downstream genes are transcribed in the opposite direction
Reference: Han WD, et al. (1998)

Promoters

Binding factor Regulation Location Absolute position Binding seq.(cis-element) Experimental evidence
SigH Promoter ND 954199..954240 AATAATAGGAAAAAAGTATGAATCAAACGAATCTTTTTTCCT Han WD, et al. (1998): DB, in vitro experiments

Terminator

Terminator sequence Absolute position Position from stop codon Free energy [kcal/mol] Downstream of
AAAAAGGAGCCGAGGCTCCTTTTCTTTAATAAAA
     >>>>>    <<<<<
953350..953363
10..23
-8.4
spo0M
